Understanding microglial diversity and implications for neuronal function in health and disease
Understanding microglial diversity and implications for neuronal function in health and disease. Sebastiaan De Schepper, et al. Dev Neurobiol. 2021 Jul-Aug;81(5):507-523. PMC8438703, F1

Microglia impact neuronal homeostasis and function. Figure illustrating microglia‐neuron crosstalk in the CNS. Microglia sense their neural environment by proteins encoded by sensome genes, crucial to maintain CNS homeostasis, and rapidly respond to damage or insult. Once excess neural progenitors or debris are detected, microglia initiate their clearing functions via TREM2, CR3 (DAP12), AXL, MER, and other yet‐to‐be‐defined molecules. Additionally, microglia sculpt and refine neural circuits by pruning synapses during specific developmental windows through the complement signaling pathway, fractalkine/ADAM10 signaling, and TREM2‐mediated pathways. Microglia also actively “listen” to adjacent neuronal activity by P2Y12, GABA‐R, β2AR, AchR, and other neurotransmitter receptors

Candidate Homo sapiens genes, from OCR of the figure and alias matching: CX3CR1, ADAM10, TREM2, GAS6, AXL
